Type: protein
Organism: Homo sapiens

Curated causal relations that act on it:
- PLK1 (Serine/threonine-protein kinase PLK1) down-regulates [this protein] by phosphorylation at Ser525 (AGQKTPDsGHVSQEP).
  Evidence (PMID 25329897; Homo sapiens): Plk1 phosphorylates ser525 in conserved 524dsghvs529 degron of [this protein] and promotes its interaction with _-trcp. Together, these results further support a model in which plk1, but not cdk1 or gsk-3_-mediated phosphorylation of [this protein] is a prerequisite for mitotic degradation.
- BTRC (F-box/WD repeat-containing protein 1A) down-regulates [this protein] by ubiquitination.
  Evidence (PMID 25329897; Homo sapiens): Here, we demonstrated that [this protein] is ubiquitinated and degraded through proteasome pathway in mitosis. Proteolysis of [this protein] requires the plk1 kinase and _-trcp ubiquitin ligase complex.
- CDK1 (Cyclin-dependent kinase 1) acts, with unknown effect, on [this protein] by phosphorylation at Ser484 (SLIVPGKsPTRKKSG).
  Evidence (PMID 1406653; Homo sapiens): Two of the sites of phosphorylation by cyclic amp (camp)-dependent kinase were localized to serine residues 490 and 499, and one site of phosphorylation by p34cdc2 was localized to serine 484.
- PRKACA (cAMP-dependent protein kinase catalytic subunit alpha) acts, with unknown effect, on [this protein] by phosphorylation at Ser490 (KSPTRKKsGPFGSRR), Ser499 (PFGSRRSsAIGIENI).
  Evidence (PMID 1406653; in vitro): We have localized two of the sites of phosphorylation in vitro by cAMP-dependent kinase to serine residues 490 and 499. raplGAP undergoes phosphorylation at specific sites in vivo, the effects of phosphorylation on raplGAP have remained elusive.

Regulated entity: RAP1GAP
Identifier: P47736
Protein name: Rap1 GTPase-activating protein 1